Organism: Escherichia coli K-12 MG1655
Source: RegulonDB 14.5
Location: 1343597-1344609, reverse strand
Promoter sequences: the transcription start is the capital letter

Genes in order:
1. yciZ (b4596): UPF0509 family protein YciZ
2. yciT (b1284): DNA-binding transcriptional dual regulator YciT

Transcription units:
- yciT, from promoter yciTp (sigma38), start -164 from yciT, sequence gatattgtgttagatatccttgtggcaggcgattaccactctgcgatccataatctcgagAtacttaaagcagaactcttg. Weak evidence, PMID 21398637.
- yciZ, yciT, from promoter yciZp (sigma38), start -29 from yciZ, sequence gataattagccgttgctgttaaacacttctcttttagcggcaatttttgcattattcattTtcccccttttgctataagga. Weak evidence, PMID 21398637.

Operon: yciZT
